MNXR107131: 3-methyl-2-oxobutanoate:[dihydrolipoyllysine-residue (2-methylpropanoyl)transferase] lipoyllysine 2-oxidoreductase (decarboxylating, acceptor-2-methylpropanoylating)

Reaction: CO2 (MNXM13) + [Dihydrolipoyllysine-residue (2-methylpropanoyl)transferase] S-(2-methylpropanoyl)dihydrolipoyllysine (MNXM737324) = 3-methyl-2-oxobutanoate (MNXM732866) + Enzyme N6-(lipoyl)lysine (MNXM741250)
Not balanced or not checked.
Compounds:
- CO2 (MNXM13; chebi:16526), CO2, charge 0, SMILES O=C=O
- [Dihydrolipoyllysine-residue (2-methylpropanoyl)transferase] S-(2-methylpropanoyl)dihydrolipoyllysine (MNXM737324; keggC:C15977), C12H22NO2S2*, charge 0, SMILES [*]NC(=O)CCCC[C@@H](S)CCSC(=O)C(C)C
- 3-methyl-2-oxobutanoate (MNXM732866; chebi:11851), C5H7O3, charge -1, SMILES CC(C)C(=O)C(=O)[O-]
- Enzyme N6-(lipoyl)lysine (MNXM741250; keggC:C15972), C8H14NOS2*, charge 0, SMILES [*]NC(=O)CCCC[C@@H]1CCSS1
EC numbers: 1.2.4.4 (3-methyl-2-oxobutanoate dehydrogenase (2-methylpropanoyl-transferring))

The same reaction in each source database:
- KEGG R01701 (3-methyl-2-oxobutanoate:[dihydrolipoyllysine-residue (2-methylpropanoyl)transferase] lipoyllysine 2-oxidoreductase (decarboxylating, acceptor-2-methylpropanoylating)): 3-Methyl-2-oxobutanoic acid + Enzyme N6-(lipoyl)lysine <=> [Dihydrolipoyllysine-residue (2-methylpropanoyl)transferase] S-(2-methylpropanoyl)dihydrolipoyllysine + CO2
